Thyroid Hormone Metabolism (MetaCyc pathway class)

ModelSEED biochemistry holds 26 reactions in this class.

Broader classes: Hormone Degradation; Degradation/Utilization/Assimilation

Pathways whose reactions all fall in this class (2):
- thyroid hormone metabolism I (via deiodination) (12 reactions)
- thyroid hormone metabolism II (via conjugation and/or degradation) (15 reactions)